SBML model, repository systemsomicslab/MSLipidMapper: Metabolism of lipids (part 10 of 11)

Organism: Schizosaccharomyces pombe 972h-
Annotated as: Reactome R-SPO-556833, GO:0006629

This event has been computationally inferred from an event that has been demonstrated in another species.The inference is based on the homology mapping from PANTHER. Briefly, reactions for which all involved PhysicalEntities (in input, output and catalyst) have a mapped orthologue/paralogue (for complexes at least 75% of components must have a mapping) are inferred to the other species. High level events are also inferred for these events to allow for easier navigation.More details and caveats of the event inference in Reactome. For details on PANTHER see also: http://www.pantherdb.org/about.jsp

159. AGK:Mg2+ phosphorylates MAG, DAG: MAG,DAG [mitochondrial intermembrane space] [mitochondrial intermembrane space] + ATP [mitochondrial intermembrane space] [mitochondrial intermembrane space] => LPA,PA [mitochondrial intermembrane space] [mitochondrial intermembrane space] + ADP [mitochondrial intermembrane space] [mitochondrial intermembrane space]
   catalyst: AGK:Mg2+ [mitochondrial outer membrane] [mitochondrial outer membrane]
   Reactome R-SPO-5696074, GO:0047620, EC 2.7.1.94
   This event has been computationally inferred from an event that has been demonstrated in another species.The inference is based on the homology mapping from PANTHER. Briefly, reactions for which all involved PhysicalEntities (in input, output and catalyst) have a mapped orthologue/paralogue (for complexes at least 75% of components must have a mapping) are inferred to the other species. High level events are also inferred for these events to allow for easier navigation.More details and caveats of the event inference in Reactome. For details on PANTHER see also: http://www.pantherdb.org/about.jsp
160. MCAT transfers Mal from Mal-CoA to NDUFAB1: Malonyl-CoA [mitochondrial matrix] [mitochondrial matrix] + phospho-NDUFAB1 [mitochondrial inner membrane] [mitochondrial inner membrane] => CoA-SH [mitochondrial matrix] [mitochondrial matrix] + phospho-Mal-PPANT-S112-NDUFAB1 [mitochondrial inner membrane] [mitochondrial inner membrane]
   catalyst: mct1 [mitochondrial matrix] [mitochondrial matrix]
   Reactome R-SPO-8933547, GO:0004314, EC 2.3.1.39
   This event has been computationally inferred from an event that has been demonstrated in another species.The inference is based on the homology mapping from PANTHER. Briefly, reactions for which all involved PhysicalEntities (in input, output and catalyst) have a mapped orthologue/paralogue (for complexes at least 75% of components must have a mapping) are inferred to the other species. High level events are also inferred for these events to allow for easier navigation.More details and caveats of the event inference in Reactome. For details on PANTHER see also: http://www.pantherdb.org/about.jsp
161. SRD5A3 dehydrogenates TEST to DHTEST: H+ [cytosol] [cytosol] + TEST [cytosol] [cytosol] + NADPH [cytosol] [cytosol] => NADP+ [cytosol] [cytosol] + DHTEST [cytosol] [cytosol]
   catalyst: SRD5A3 [endoplasmic reticulum membrane] [endoplasmic reticulum membrane]
   Reactome R-SPO-9705714, GO:0003865, EC 1.3.99.5
   This event has been computationally inferred from an event that has been demonstrated in another species.The inference is based on the homology mapping from PANTHER. Briefly, reactions for which all involved PhysicalEntities (in input, output and catalyst) have a mapped orthologue/paralogue (for complexes at least 75% of components must have a mapping) are inferred to the other species. High level events are also inferred for these events to allow for easier navigation.More details and caveats of the event inference in Reactome. For details on PANTHER see also: http://www.pantherdb.org/about.jsp
162. OSBPs transport 25OH-CHOL from ER membrane to plasma membrane: 25OH-CHOL [endoplasmic reticulum membrane] [endoplasmic reticulum membrane] => 25OH-CHOL [plasma membrane] [plasma membrane]
   catalyst: OSBPs [cytosol] [cytosol]
   Reactome R-SPO-8867667, GO:0120015
   This event has been computationally inferred from an event that has been demonstrated in another species.The inference is based on the homology mapping from PANTHER. Briefly, reactions for which all involved PhysicalEntities (in input, output and catalyst) have a mapped orthologue/paralogue (for complexes at least 75% of components must have a mapping) are inferred to the other species. High level events are also inferred for these events to allow for easier navigation.More details and caveats of the event inference in Reactome. For details on PANTHER see also: http://www.pantherdb.org/about.jsp
163. CDP-Cho and DAG are converted to PC by CHPT1 at the Golgi membrane: DAG [Golgi membrane] [Golgi membrane] + CDP-Cho [cytosol] [cytosol] => CMP [cytosol] [cytosol] + PC [Golgi membrane] [Golgi membrane]
   catalyst: CHPT1:Mg2+/Mn2+ [Golgi membrane] [Golgi membrane]
   Reactome R-SPO-1482973, GO:0004142, EC 2.7.8.2
   This event has been computationally inferred from an event that has been demonstrated in another species.The inference is based on the homology mapping from PANTHER. Briefly, reactions for which all involved PhysicalEntities (in input, output and catalyst) have a mapped orthologue/paralogue (for complexes at least 75% of components must have a mapping) are inferred to the other species. High level events are also inferred for these events to allow for easier navigation.More details and caveats of the event inference in Reactome. For details on PANTHER see also: http://www.pantherdb.org/about.jsp
164. NSDHL decarboxylates 4a-carboxy-4b-methyl-5a-cholest-8-en-3b-ol to 4a-methyl-5a-cholest-8-en-3b-ol: 4a-carboxy-4b-me-5a-cholest-8-en-3b-ol [endoplasmic reticulum membrane] [endoplasmic reticulum membrane] + NADP+ [cytosol] [cytosol] => NADPH [cytosol] [cytosol] + 4a-me-5a-cholest-8-en-3-one [endoplasmic reticulum membrane] [endoplasmic reticulum membrane] + CO2 [cytosol] [cytosol]
   catalyst: NSDHL [endoplasmic reticulum membrane] [endoplasmic reticulum membrane]
   Reactome R-SPO-9945822, GO:0000252, EC 1.1.1.170
   This event has been computationally inferred from an event that has been demonstrated in another species.The inference is based on the homology mapping from PANTHER. Briefly, reactions for which all involved PhysicalEntities (in input, output and catalyst) have a mapped orthologue/paralogue (for complexes at least 75% of components must have a mapping) are inferred to the other species. High level events are also inferred for these events to allow for easier navigation.More details and caveats of the event inference in Reactome. For details on PANTHER see also: http://www.pantherdb.org/about.jsp
165. PI(3,5)P2 is dephosphorylated to PI5P by MTM proteins at the early endosome membrane: PI(3,5)P2 [early endosome membrane] [early endosome membrane] + H2O [cytosol] [cytosol] => Pi [cytosol] [cytosol] + PI5P [early endosome membrane] [early endosome membrane]
   catalyst: MTM1,MTMR2,MTMR4,MTMR7 [cytosol] [cytosol]
   Reactome R-SPO-1676105, GO:0052629, EC 3.1.3.95
   This event has been computationally inferred from an event that has been demonstrated in another species.The inference is based on the homology mapping from PANTHER. Briefly, reactions for which all involved PhysicalEntities (in input, output and catalyst) have a mapped orthologue/paralogue (for complexes at least 75% of components must have a mapping) are inferred to the other species. High level events are also inferred for these events to allow for easier navigation.More details and caveats of the event inference in Reactome. For details on PANTHER see also: http://www.pantherdb.org/about.jsp
166. Isopentenyl pyrophosphate rearranges to dimethylallyl pyrophosphate: IPPP [cytosol] [cytosol] => DMAPP [cytosol] [cytosol]
   catalyst: IDI1 or 2 [cytosol] [cytosol]
   Reactome R-SPO-191382, GO:0004452, EC 5.3.3.2
   This event has been computationally inferred from an event that has been demonstrated in another species.The inference is based on the homology mapping from PANTHER. Briefly, reactions for which all involved PhysicalEntities (in input, output and catalyst) have a mapped orthologue/paralogue (for complexes at least 75% of components must have a mapping) are inferred to the other species. High level events are also inferred for these events to allow for easier navigation.More details and caveats of the event inference in Reactome. For details on PANTHER see also: http://www.pantherdb.org/about.jsp
167. 5Beta-cholestan-7alpha,12alpha,27-triol-3-one is reduced to 5beta-cholestan-3alpha,7alpha,12alpha,27-tetrol: 5beta-cholestan-7alpha,12alpha,27-triol-3-one [cytosol] [cytosol] + H+ [cytosol] [cytosol] + NADPH [cytosol] [cytosol] => 5beta-cholestan-3alpha,7alpha,12alpha,27-tetrol [cytosol] [cytosol] + NADP+ [cytosol] [cytosol]
   catalyst: Homologues of AKR1C4 [cytosol] [cytosol]
   Reactome R-SPO-193800, GO:0008106, EC 1.1.1.2
   This event has been computationally inferred from an event that has been demonstrated in another species.The inference is based on the homology mapping from PANTHER. Briefly, reactions for which all involved PhysicalEntities (in input, output and catalyst) have a mapped orthologue/paralogue (for complexes at least 75% of components must have a mapping) are inferred to the other species. High level events are also inferred for these events to allow for easier navigation.More details and caveats of the event inference in Reactome. For details on PANTHER see also: http://www.pantherdb.org/about.jsp
168. SCD5 desaturates ST-CoA to OLE-CoA: 2 Fe(2+)Cb5 [cytosol] [cytosol] + ST-CoA [cytosol] [cytosol] + 2 H+ [cytosol] [cytosol] + O2 [cytosol] [cytosol] => 2 Fe(3+)Cb5 [cytosol] [cytosol] + OLE-CoA [cytosol] [cytosol] + 2 H2O [cytosol] [cytosol]
   catalyst: SCD5 dimer [endoplasmic reticulum membrane] [endoplasmic reticulum membrane]
   Reactome R-SPO-8847579, GO:0004768, EC 1.14.19.1
   This event has been computationally inferred from an event that has been demonstrated in another species.The inference is based on the homology mapping from PANTHER. Briefly, reactions for which all involved PhysicalEntities (in input, output and catalyst) have a mapped orthologue/paralogue (for complexes at least 75% of components must have a mapping) are inferred to the other species. High level events are also inferred for these events to allow for easier navigation.More details and caveats of the event inference in Reactome. For details on PANTHER see also: http://www.pantherdb.org/about.jsp
169. HSD17B1 hydrogenates E1 to EST17b: H+ [cytosol] [cytosol] + NADPH [cytosol] [cytosol] + E1 [cytosol] [cytosol] => NADP+ [cytosol] [cytosol] + EST17b [cytosol] [cytosol]
   catalyst: HSD17B1 dimer [cytosol] [cytosol]
   Reactome R-SPO-804969, GO:0006703, GO:0004303, EC 1.1.1.62
   This event has been computationally inferred from an event that has been demonstrated in another species.The inference is based on the homology mapping from PANTHER. Briefly, reactions for which all involved PhysicalEntities (in input, output and catalyst) have a mapped orthologue/paralogue (for complexes at least 75% of components must have a mapping) are inferred to the other species. High level events are also inferred for these events to allow for easier navigation.More details and caveats of the event inference in Reactome. For details on PANTHER see also: http://www.pantherdb.org/about.jsp
170. 4,4-dimethylcholesta-8(9),24-dien-3beta-ol is oxidized to 4-methyl,4-carboxycholesta-8(9),24-dien-3beta-ol: 3 H+ [cytosol] [cytosol] + 3 O2 [cytosol] [cytosol] + 3 NADPH [cytosol] [cytosol] + 14DMLANOL [endoplasmic reticulum membrane] [endoplasmic reticulum membrane] => 4C4MZYMOL [endoplasmic reticulum membrane] [endoplasmic reticulum membrane] + 3 NADP+ [cytosol] [cytosol] + 4 H2O [cytosol] [cytosol]
   catalyst: erg25 [endoplasmic reticulum membrane] [endoplasmic reticulum membrane]
   Reactome R-SPO-194641, GO:0000254, EC 1.14.18.9
   This event has been computationally inferred from an event that has been demonstrated in another species.The inference is based on the homology mapping from PANTHER. Briefly, reactions for which all involved PhysicalEntities (in input, output and catalyst) have a mapped orthologue/paralogue (for complexes at least 75% of components must have a mapping) are inferred to the other species. High level events are also inferred for these events to allow for easier navigation.More details and caveats of the event inference in Reactome. For details on PANTHER see also: http://www.pantherdb.org/about.jsp
171. PGH2 is reduced to PGF2a by AKR1C3: PGH2 [cytosol] [cytosol] + H+ [cytosol] [cytosol] + NADPH [cytosol] [cytosol] => PGF2a [cytosol] [cytosol] + NADP+ [cytosol] [cytosol]
   catalyst: Homologues of AKR1C4 [cytosol] [cytosol]
   Reactome R-SPO-2161549, GO:0036130
   This event has been computationally inferred from an event that has been demonstrated in another species.The inference is based on the homology mapping from PANTHER. Briefly, reactions for which all involved PhysicalEntities (in input, output and catalyst) have a mapped orthologue/paralogue (for complexes at least 75% of components must have a mapping) are inferred to the other species. High level events are also inferred for these events to allow for easier navigation.More details and caveats of the event inference in Reactome. For details on PANTHER see also: http://www.pantherdb.org/about.jsp
172. AWAT2 transfers acyl group from acyl-CoA to MAG, forming DAG: MAG [endoplasmic reticulum membrane] [endoplasmic reticulum membrane] + Acyl-CoA [endoplasmic reticulum membrane] [endoplasmic reticulum membrane] => CoA-SH [cytosol] [cytosol] + DAG [endoplasmic reticulum membrane] [endoplasmic reticulum membrane]
   catalyst: dga1 [endoplasmic reticulum membrane] [endoplasmic reticulum membrane] (species_11076647)
   Reactome R-SPO-5696448, GO:0003846, EC 2.3.1.22
   This event has been computationally inferred from an event that has been demonstrated in another species.The inference is based on the homology mapping from PANTHER. Briefly, reactions for which all involved PhysicalEntities (in input, output and catalyst) have a mapped orthologue/paralogue (for complexes at least 75% of components must have a mapping) are inferred to the other species. High level events are also inferred for these events to allow for easier navigation.More details and caveats of the event inference in Reactome. For details on PANTHER see also: http://www.pantherdb.org/about.jsp
173. NSDHL decarboxylates 4a-carboxy-5a-cholest-8-ene-3b-ol to 5a-cholest-8-en-3-one: NADP+ [cytosol] [cytosol] + 4a-carboxy-5a-cholest-8-en-3b-ol [endoplasmic reticulum membrane] [endoplasmic reticulum membrane] => NADPH [cytosol] [cytosol] + 5a-cholest-8-en-3-one [endoplasmic reticulum membrane] [endoplasmic reticulum membrane] + CO2 [cytosol] [cytosol]
   catalyst: NSDHL [endoplasmic reticulum membrane] [endoplasmic reticulum membrane]
   Reactome R-SPO-9945787, GO:0000252, EC 1.1.1.170
   This event has been computationally inferred from an event that has been demonstrated in another species.The inference is based on the homology mapping from PANTHER. Briefly, reactions for which all involved PhysicalEntities (in input, output and catalyst) have a mapped orthologue/paralogue (for complexes at least 75% of components must have a mapping) are inferred to the other species. High level events are also inferred for these events to allow for easier navigation.More details and caveats of the event inference in Reactome. For details on PANTHER see also: http://www.pantherdb.org/about.jsp
174. PTPLs dehydrate VLC3HA-CoA to VLCTDA-CoA: VLC3HA-CoA [cytosol] [cytosol] => 2,3-TE-CoA [cytosol] [cytosol] + H2O [cytosol] [cytosol]
   catalyst: PTPLs [endoplasmic reticulum membrane] [endoplasmic reticulum membrane]
   Reactome R-SPO-5676637, GO:0018812, EC 4.2.1.150, EC 4.2.1.74
   This event has been computationally inferred from an event that has been demonstrated in another species.The inference is based on the homology mapping from PANTHER. Briefly, reactions for which all involved PhysicalEntities (in input, output and catalyst) have a mapped orthologue/paralogue (for complexes at least 75% of components must have a mapping) are inferred to the other species. High level events are also inferred for these events to allow for easier navigation.More details and caveats of the event inference in Reactome. For details on PANTHER see also: http://www.pantherdb.org/about.jsp
175. PG is hydrolyzed to 1-acyl LPG by PLA2[1]: PG [endoplasmic reticulum membrane] [endoplasmic reticulum membrane] + H2O [cytosol] [cytosol] => LCFA(-) [endoplasmic reticulum membrane] [endoplasmic reticulum membrane] + 1-acyl LPG [endoplasmic reticulum membrane] [endoplasmic reticulum membrane]
   catalyst: PLA2(1) [cytosol] [cytosol]
   Reactome R-SPO-1482900, GO:0004623, EC 3.1.1.4
   This event has been computationally inferred from an event that has been demonstrated in another species.The inference is based on the homology mapping from PANTHER. Briefly, reactions for which all involved PhysicalEntities (in input, output and catalyst) have a mapped orthologue/paralogue (for complexes at least 75% of components must have a mapping) are inferred to the other species. High level events are also inferred for these events to allow for easier navigation.More details and caveats of the event inference in Reactome. For details on PANTHER see also: http://www.pantherdb.org/about.jsp
176. 2-acyl LPC is acylated to PC by LPCAT: acyl-CoA [cytosol] [cytosol] + 2-acyl LPC [endoplasmic reticulum membrane] [endoplasmic reticulum membrane] => CoA-SH [cytosol] [cytosol] + PC [endoplasmic reticulum membrane] [endoplasmic reticulum membrane]
   catalyst: ale1 [endoplasmic reticulum membrane] [endoplasmic reticulum membrane] (species_11070541)
   Reactome R-SPO-1482533, GO:0047144, EC 2.3.1.52
   This event has been computationally inferred from an event that has been demonstrated in another species.The inference is based on the homology mapping from PANTHER. Briefly, reactions for which all involved PhysicalEntities (in input, output and catalyst) have a mapped orthologue/paralogue (for complexes at least 75% of components must have a mapping) are inferred to the other species. High level events are also inferred for these events to allow for easier navigation.More details and caveats of the event inference in Reactome. For details on PANTHER see also: http://www.pantherdb.org/about.jsp
177. PI is phosphorylated to PI3P by PIK3C2A/3 at the late endosome membrane: ATP [cytosol] [cytosol] + PI [late endosome membrane] [late endosome membrane] => ADP [cytosol] [cytosol] + PI3P [late endosome membrane] [late endosome membrane]
   catalyst: PIK3C3:Mn2+:PIK3R4:Mn2+ [cytosol] [cytosol]
   Reactome R-SPO-1676024, GO:0016303, EC 2.7.1.137
   This event has been computationally inferred from an event that has been demonstrated in another species.The inference is based on the homology mapping from PANTHER. Briefly, reactions for which all involved PhysicalEntities (in input, output and catalyst) have a mapped orthologue/paralogue (for complexes at least 75% of components must have a mapping) are inferred to the other species. High level events are also inferred for these events to allow for easier navigation.More details and caveats of the event inference in Reactome. For details on PANTHER see also: http://www.pantherdb.org/about.jsp
178. 4-cholesten-7alpha,24(S)-diol-3-one is reduced to 5beta-cholestan-7alpha,24(S)-diol-3-one: 4CHOL7a,24(S)DONE [endoplasmic reticulum membrane] [endoplasmic reticulum membrane] + H+ [cytosol] [cytosol] + NADPH [cytosol] [cytosol] => NADP+ [cytosol] [cytosol] + 5beta-cholestan-7alpha,24(S)-diol-3-one [cytosol] [cytosol]
   catalyst: Homologues of AKR1D1 [cytosol] [cytosol]
   Reactome R-SPO-193746, GO:0008106, EC 1.1.1.2
   This event has been computationally inferred from an event that has been demonstrated in another species.The inference is based on the homology mapping from PANTHER. Briefly, reactions for which all involved PhysicalEntities (in input, output and catalyst) have a mapped orthologue/paralogue (for complexes at least 75% of components must have a mapping) are inferred to the other species. High level events are also inferred for these events to allow for easier navigation.More details and caveats of the event inference in Reactome. For details on PANTHER see also: http://www.pantherdb.org/about.jsp
179. 5Beta-cholesten-7alpha, 12alpha-diol-3-one is reduced to 5beta-cholestan-3alpha, 7alpha, 12alpha-triol: 5beta-cholesten-7alpha, 12alpha-diol-3-one [cytosol] [cytosol] + H+ [cytosol] [cytosol] + NADPH [cytosol] [cytosol] => 5beta-cholestan-3alpha,7alpha,12alpha-triol [cytosol] [cytosol] + NADP+ [cytosol] [cytosol]
   catalyst: Homologues of AKR1C4 [cytosol] [cytosol]
   Reactome R-SPO-192036, GO:0008106, EC 1.1.1.2
   This event has been computationally inferred from an event that has been demonstrated in another species.The inference is based on the homology mapping from PANTHER. Briefly, reactions for which all involved PhysicalEntities (in input, output and catalyst) have a mapped orthologue/paralogue (for complexes at least 75% of components must have a mapping) are inferred to the other species. High level events are also inferred for these events to allow for easier navigation.More details and caveats of the event inference in Reactome. For details on PANTHER see also: http://www.pantherdb.org/about.jsp
180. PS is hydrolyzed to 2-acyl LPS by PLA2[10]: H2O [cytosol] [cytosol] + PS [endoplasmic reticulum membrane] [endoplasmic reticulum membrane] => LCFA(-) [endoplasmic reticulum membrane] [endoplasmic reticulum membrane] + 2-acyl LPS [endoplasmic reticulum membrane] [endoplasmic reticulum membrane]
   catalyst: PLA2(11) [cytosol] [cytosol]
   Reactome R-SPO-1482897, GO:0004623, EC 3.1.1.4
   This event has been computationally inferred from an event that has been demonstrated in another species.The inference is based on the homology mapping from PANTHER. Briefly, reactions for which all involved PhysicalEntities (in input, output and catalyst) have a mapped orthologue/paralogue (for complexes at least 75% of components must have a mapping) are inferred to the other species. High level events are also inferred for these events to allow for easier navigation.More details and caveats of the event inference in Reactome. For details on PANTHER see also: http://www.pantherdb.org/about.jsp
181. PA is converted to CDP-DAG by CDS2: PA [mitochondrial inner membrane] [mitochondrial inner membrane] + CTP [mitochondrial matrix] [mitochondrial matrix] => PPi [mitochondrial matrix] [mitochondrial matrix] + CDP-DAG [mitochondrial inner membrane] [mitochondrial inner membrane]
   catalyst: CDS2 [mitochondrial inner membrane] [mitochondrial inner membrane]
   Reactome R-SPO-1483165, GO:0004605, EC 2.7.7.41
   This event has been computationally inferred from an event that has been demonstrated in another species.The inference is based on the homology mapping from PANTHER. Briefly, reactions for which all involved PhysicalEntities (in input, output and catalyst) have a mapped orthologue/paralogue (for complexes at least 75% of components must have a mapping) are inferred to the other species. High level events are also inferred for these events to allow for easier navigation.More details and caveats of the event inference in Reactome. For details on PANTHER see also: http://www.pantherdb.org/about.jsp
182. PLPP1,2,3 dephosphorylate cytosolic sphingosine-1-phosphate: C18-S1P [cytosol] [cytosol] + H2O [cytosol] [cytosol] => sphingosine [cytoplasm] [cytoplasm] + Pi [cytosol] [cytosol]
   catalyst: dpp1 [plasma membrane] [plasma membrane]
   Reactome R-SPO-428696, GO:0042392
   This event has been computationally inferred from an event that has been demonstrated in another species.The inference is based on the homology mapping from PANTHER. Briefly, reactions for which all involved PhysicalEntities (in input, output and catalyst) have a mapped orthologue/paralogue (for complexes at least 75% of components must have a mapping) are inferred to the other species. High level events are also inferred for these events to allow for easier navigation.More details and caveats of the event inference in Reactome. For details on PANTHER see also: http://www.pantherdb.org/about.jsp
183. OSBP exchanges 25OH-CHOL with PI4P from ER membrane to Golgi membrane: 25OH-CHOL [endoplasmic reticulum membrane] [endoplasmic reticulum membrane] + PI4P [Golgi membrane] [Golgi membrane] => 25OH-CHOL [Golgi membrane] [Golgi membrane] + PI4P [endoplasmic reticulum membrane] [endoplasmic reticulum membrane]
   catalyst: OSBP [cytosol] [cytosol]
   Reactome R-SPO-8868402, GO:0120015
   This event has been computationally inferred from an event that has been demonstrated in another species.The inference is based on the homology mapping from PANTHER. Briefly, reactions for which all involved PhysicalEntities (in input, output and catalyst) have a mapped orthologue/paralogue (for complexes at least 75% of components must have a mapping) are inferred to the other species. High level events are also inferred for these events to allow for easier navigation.More details and caveats of the event inference in Reactome. For details on PANTHER see also: http://www.pantherdb.org/about.jsp
184. PI(3,5)P2 is dephosphorylated to PI5P by MTM proteins at the late endosome membrane: PI(3,5)P2 [late endosome membrane] [late endosome membrane] + H2O [cytosol] [cytosol] => PI5P [late endosome membrane] [late endosome membrane] + Pi [cytosol] [cytosol]
   catalyst: MTM1,MTMR2,MTMR4,MTMR7 [cytosol] [cytosol]
   Reactome R-SPO-1676065, GO:0052629, EC 3.1.3.95
   This event has been computationally inferred from an event that has been demonstrated in another species.The inference is based on the homology mapping from PANTHER. Briefly, reactions for which all involved PhysicalEntities (in input, output and catalyst) have a mapped orthologue/paralogue (for complexes at least 75% of components must have a mapping) are inferred to the other species. High level events are also inferred for these events to allow for easier navigation.More details and caveats of the event inference in Reactome. For details on PANTHER see also: http://www.pantherdb.org/about.jsp
185. ABCC1,ABCG2 transport C18-S1P to extracellular region: ATP [cytosol] [cytosol] + C18-S1P [cytosol] [cytosol] + H2O [cytosol] [cytosol] => ADP [cytosol] [cytosol] + H+ [cytosol] [cytosol] + Pi [cytosol] [cytosol] + C18-S1P [extracellular region] [extracellular region]
   catalyst: Homologues of ABCC1 [plasma membrane] [plasma membrane]
   Reactome R-SPO-9843721, GO:0046624
   This event has been computationally inferred from an event that has been demonstrated in another species.The inference is based on the homology mapping from PANTHER. Briefly, reactions for which all involved PhysicalEntities (in input, output and catalyst) have a mapped orthologue/paralogue (for complexes at least 75% of components must have a mapping) are inferred to the other species. High level events are also inferred for these events to allow for easier navigation.More details and caveats of the event inference in Reactome. For details on PANTHER see also: http://www.pantherdb.org/about.jsp
186. LTA4H:Zn2+ hydrolyses 17R(16)-epoxy-DHA to AT-(N)PD1: 17R(16)-epoxy-DHA [cytosol] [cytosol] + H2O [cytosol] [cytosol] => AT-(N)PD1 [cytosol] [cytosol]
   catalyst: LTA4H:Zn2+ [cytosol] [cytosol]
   Reactome R-SPO-9020257, GO:0004301, EC 3.3.2.10
   This event has been computationally inferred from an event that has been demonstrated in another species.The inference is based on the homology mapping from PANTHER. Briefly, reactions for which all involved PhysicalEntities (in input, output and catalyst) have a mapped orthologue/paralogue (for complexes at least 75% of components must have a mapping) are inferred to the other species. High level events are also inferred for these events to allow for easier navigation.More details and caveats of the event inference in Reactome. For details on PANTHER see also: http://www.pantherdb.org/about.jsp
187. DLCL is acylated to MLCL by LCLAT1 (ER): acyl-CoA [cytosol] [cytosol] + DLCL [endoplasmic reticulum membrane] [endoplasmic reticulum membrane] => CoA-SH [cytosol] [cytosol] + MLCL [endoplasmic reticulum membrane] [endoplasmic reticulum membrane]
   catalyst: LCLAT1 [endoplasmic reticulum membrane] [endoplasmic reticulum membrane]
   Reactome R-SPO-1482867, GO:0016747, EC 2.3.1
   This event has been computationally inferred from an event that has been demonstrated in another species.The inference is based on the homology mapping from PANTHER. Briefly, reactions for which all involved PhysicalEntities (in input, output and catalyst) have a mapped orthologue/paralogue (for complexes at least 75% of components must have a mapping) are inferred to the other species. High level events are also inferred for these events to allow for easier navigation.More details and caveats of the event inference in Reactome. For details on PANTHER see also: http://www.pantherdb.org/about.jsp
188. FDPS dimer transfers IPPP to GPP: GPP [cytosol] [cytosol] + IPPP [cytosol] [cytosol] => FAPP [cytosol] [cytosol] + PPi [cytosol] [cytosol]
   catalyst: holo-FDPS dimer [cytosol] [cytosol]
   Reactome R-SPO-191303, GO:0004337, EC 2.5.1.10
   This event has been computationally inferred from an event that has been demonstrated in another species.The inference is based on the homology mapping from PANTHER. Briefly, reactions for which all involved PhysicalEntities (in input, output and catalyst) have a mapped orthologue/paralogue (for complexes at least 75% of components must have a mapping) are inferred to the other species. High level events are also inferred for these events to allow for easier navigation.More details and caveats of the event inference in Reactome. For details on PANTHER see also: http://www.pantherdb.org/about.jsp